FLJ00371: pathway-derived functional interactions
Reactome functional interaction network. Organism: Homo sapiens.

FLJ00371 acts on [activation] RALA.
FLJ00371 is functionally linked, without direction, to [same reaction] HRAS.